interleukin 1 receptor-like 2
KEGG ortholog K05172
Symbol: IL1RL2, IL1RRP2

Pathways:
* Cytokine-cytokine receptor interaction (map04060)

Functional classification:
* KEGG Orthology (KO) > Brite Hierarchies > Protein families: signaling and cellular processes > Cytokine receptors
* Cytokine receptors > Interleukin receptor families > IL1 receptor family

Genes in model organisms:
* Homo sapiens (human): IL36R
* Mus musculus (house mouse): Il1rl2
* Rattus norvegicus (rat): Il1rl2

References:
* O'Neill LA. The interleukin-1 receptor/Toll-like receptor superfamily: 10 years of progress. Immunol Rev 226:10-8 (2008) doi:10.1111/j.1600-065X.2008.00701.x
